Organism: Homo sapiens

Regulation collected from pathway and interaction resources:
- CDK4 (Cyclin-dependent kinase 4) acts on [this gene product] [HINT, HPRD, PhosphoPoint; PMID 10580009, 15065884]
- AR (Androgen receptor) regulates transcription of [this gene product] [HTRIdb; PMID 20610535]
- TP53 (Cellular tumor antigen p53) induces transcription of [this gene product] [DoRothEA-A, ORegAnno, PAZAR, DoRothEA confidence A; PMID 15843459]
- Binding partners, no direction known: ATXN7L3 [HPRD, SPIKE; PMID 16713569, 17145710]; CREBBP [HINT, HPRD, Lit-BM-17; PMID 12736710, 16098148]; KLHL42 [HPRD, HuRI, IntAct, SPIKE; PMID 16189514, 32296183, 16713569]; RHOB [InnateDB, SPIKE; PMID 19637314]; SETD7 [InnateDB, Lit-BM-17; PMID 21988832]

Intercellular roles and location: cell surface, cell surface ligand, intracellular, ligand

Target: SERTAD1
Identifier: Q9UHV2
Protein name: SERTA domain-containing protein 1